Olfr1299 (MGI:MGI:3031133)
Organism: Mus musculus
Type: Gene Ontology causal activity model

Annotated activities:
- Or4k49 acts causally upstream of or within sensory perception of smell [sequence alignment: PMID 14611657]
- Or4k49 acts causally upstream of or within G protein-coupled receptor signaling pathway [sequence alignment: PMID 14611657]
- Or4k49 has olfactory receptor activity [sequence alignment: PMID 14611657]
Other statements:
- Or4k49 (located in membrane) [sequence alignment: PMID 14611657]